FSH delivery to granulosa cells promotes follicle development (Human)
Organism: Homo sapiens
Type: Gene Ontology causal activity model
Gene products: AKAP8, CGA, CREB1, CYP19A1, FSHB, FSHR, GNAS, PRKACA

Activities:
1. protein-containing complex stabilizing activity, enabled by AKAP8 [PMID 29397057]
   input: PRKACA [PMID 29397057]
   occurs in: nucleus (part of granulosa cell) [PMID 29397057]
   part of: ovarian follicle development (part of ovarian follicle development) [PMID 29397057]
   directly positively regulates (+) step 5 (PRKACA cAMP-dependent protein kinase activity) [PMID 29397057]
2. follicle-stimulating hormone activity, enabled by follicle-stimulating hormone complex (made of CGA, FSHB) [PMID 36720854]
   input: FSHR [PMID 27889227]
   occurs in: extracellular region [PMID 27889227]
   directly positively regulates (+) step 3 (FSHR follicle-stimulating hormone receptor activity) [PMID 36720854]
3. follicle-stimulating hormone receptor activity, enabled by FSHR [PMID 27889227]
   input: GNAS [PMID 36720854]
   occurs in: plasma membrane (part of granulosa cell) [PMID 27889227]
   part of: ovarian follicle development [PMID 35002517]
   directly positively regulates (+) step 4 (GNAS G protein activity) [PMID 27889227]
4. G protein activity, enabled by GNAS [PMID 17110384]
   occurs in: cytoplasmic side of plasma membrane (part of granulosa cell) [PMID 12135370]
   part of: ovarian follicle development [PMID 36720854]
   indirectly positively regulates (+) step 5 (PRKACA cAMP-dependent protein kinase activity) [PMID 17110384]
5. cAMP-dependent protein kinase activity, enabled by PRKACA [PMID 11029056]
   input: CREB1 [PMID 2573431]
   occurs in: nucleus (part of granulosa cell) [PMID 21085490]
   part of: ovarian follicle development [GO_REF:000024]
   directly positively regulates (+) step 6 (CREB1 DNA-binding transcription activator activity, RNA polymerase II-specific) [PMID 11029056]
6. DNA-binding transcription activator activity, RNA polymerase II-specific, enabled by CREB1 [PMID 11522779]
   occurs in: nucleus (part of granulosa cell) [PMID 11522779]
   part of: ovarian follicle development [GO_REF:000024]
   indirectly positively regulates (+) step 7 (CYP19A1 aromatase activity) [PMID 11522779]
7. aromatase activity, enabled by CYP19A1 [PMID 19129847]
   occurs in: endoplasmic reticulum membrane (part of granulosa cell) [PMID 2973313]
   part of: ovarian follicle development [PMID 30541132]